Reaction: O2 + 1,2-Dihydroxy-5-(methylthio)pent-1-en-3-one <-> Formate + Carbon monoxide + 3-(Methylthio)propionic acid (SABIO-RK)